# Tuberculostearic acid
KEGG compound C16794
Also called: 10-Methyloctadecanoic acid

Properties:
  Formula: C19H38O2
  Exact mass: 298.2872
  Mol weight: 298.50

Classification:
  Lipids > FA  Fatty acyls > FA01 Fatty Acids and Conjugates > FA0102 Branched fatty acids

Cross-references:
  CAS: 542-47-2
  PubChem: 96023318
  LIPIDMAPS: LMFA01020396
  NIKKAJI: J108.049K
